A KEGG ortholog group

## Reactions catalysed
S-Adenosyl-L-methionine + 1,6-Didemethyltoxoflavin <=> S-Adenosyl-L-homocysteine + Reumycin (R12157)
S-Adenosyl-L-methionine + Reumycin <=> S-Adenosyl-L-homocysteine + Toxoflavine (R12158)

## Pathways
Quorum sensing (map02024)

## Functional classification
Enzymes > 2. Transferases > 2.1  Transferring one-carbon groups > 2.1.1  Methyltransferases > 2.1.1.349  this ortholog

The ortholog described above: toxoflavin synthase
KEGG ortholog K20331
Symbol: toxA
EC: 2.1.1.349

## Cross-references
COG: COG2226

## References
Kim J et al. Quorum sensing and the LysR-type transcriptional activator ToxR regulate toxoflavin biosynthesis and transport in Burkholderia glumae. Mol Microbiol 54:921-34 (2004) PMID:15522077
Fenwick MK et al. Burkholderia glumae ToxA Is a Dual-Specificity Methyltransferase That Catalyzes the Last Two Steps of Toxoflavin Biosynthesis. Biochemistry 55:2748-59 (2016) PMID:27070241
